Curated chemical-gene interactions, Comparative Toxicogenomics Database
Organism: Rattus norvegicus

The compound results in decreased activity of protein:
- Cat (PMID 38992768)
- Gsr (PMID 37572873)

The compound results in increased activity of protein:
- Gpx1, Sod1 (PMID 37572873)

Interactions in context:
- the compound inhibits the reaction [tabun results in decreased activity of ACHE protein] (PMID 16092078)

Effects on cell and tissue processes:
- the compound affects glutathione metabolic process, in Serum (PMID 38992768)
- [the compound affects glutathione metabolic process] which results in decreased abundance of Glutathione, in Serum (PMID 38992768)
- the compound results in increased lipid oxidation, in Serum (PMID 38992768)
- [the compound results in increased lipid oxidation] which results in increased abundance of Malondialdehyde, in Serum (PMID 38992768)
- the compound inhibits the reaction [cyclohexyl methylphosphonofluoridate results in increased neuron death] (PMID 17685413)
- the compound results in increased positive regulation of lipid catabolic process, in Brain (PMID 37572873)
- the compound results in increased positive regulation of protein oxidation, in Brain (PMID 37572873)
- the compound results in increased protein oxidation, in Serum (PMID 38992768)
- the compound results in decreased superoxide dismutase activity, in Serum (PMID 38992768)

Compound: K075 compound (MeSH C518856)
